Nusap1 (MGI:MGI:2675669)
GO-CAM causal activity model. Organism: Mus musculus.

Annotated activities:
- Nusap1 has microtubule binding; occurs in mitotic spindle [PMID 12963707]
- Nusap1 acts causally upstream of or within mitotic chromosome condensation [PMID 12963707]
- Nusap1 acts causally upstream of or within mitotic sister chromatid segregation [PMID 12963707]
- Nusap1 acts causally upstream of or within mitotic cytokinesis [PMID 12963707]
- Nusap1 acts causally upstream of or within establishment of mitotic spindle localization [PMID 12963707]
- Nusap1 acts causally upstream of or within positive regulation of mitotic nuclear division [PMID 12963707]
Other statements:
- Nusap1 (located in nucleolus) [PMID 12963707]